Riboflavin biosynthesis in Saccharolobus solfataricus (strain ATCC 35092 / DSM 1617 / JCM 11322 / P2) (Sulfolobus solfataricus)

Class: Cofactor biosynthesis

Member: 2,5-diamino-6-ribosylamino-4(3H)-pyrimidinone 5'-phosphate reductase, gene SSO2097, UniProt P95872, EC 1.1.1.302
  2,5-diamino-6-(1-D-ribitylamino)pyrimidin-4(3H)-one 5'-phosphate + NADP(+) = 2,5-diamino-6-(1-D-ribosylamino)pyrimidin-4(3H)-one 5'-phosphate + NADPH + H(+) [RHEA:27278]
  2,5-diamino-6-(1-D-ribitylamino)pyrimidin-4(3H)-one 5'-phosphate + NAD(+) = 2,5-diamino-6-(1-D-ribosylamino)pyrimidin-4(3H)-one 5'-phosphate + NADH + H(+) [RHEA:27274]

Sub-pathway: riboflavin from 2-hydroxy-3-oxobutyl phosphate and 5-amino-6-(D-ribitylamino)uracil
Step 1 of 2: 6,7-dimethyl-8-ribityllumazine synthase, gene ribH (SSO0400), UniProt Q980B5, EC 2.5.1.78
  (2S)-2-hydroxy-3-oxobutyl phosphate + 5-amino-6-(D-ribitylamino)uracil = 6,7-dimethyl-8-(1-D-ribityl)lumazine + phosphate + 2 H2O + H(+) [RHEA:26152]
  Evidence for the pathway: by sequence model
